MNXR207093: reaction in the MetaNetX namespace

Reaction: L-xylonate [side 1] = L-xylonate [side 2]
Mass and charge balanced. Transport between compartments.

The same reaction in each source database:
- VMH XYLOTTRtex: Xylooligosaccharide, xylotetraose [extracellular] => Xylooligosaccharide, xylotetraose [periplasm]
